Organism: Mus musculus
Source: PhosphoSitePlus regulatory sites

Modified sites with a known effect (8):
- S1616 phosphorylation: TPQSPSYsPTSPSYS | domain RNA_pol_Rpb1_R | function: molecular association, regulation; intracellular localization; enzymatic activity, inhibited; phosphorylation; enzymatic activity, induced | process: RNA splicing, induced; transcription, induced; transcription, altered | protein binding: SETD1B (induced); SETD2 (induced); U2AF2 (induced); SETD1A (induced) | note: recruitment of CDK9 to the  Cxcl1 locus, repressed by Hes1 ; elongation, splicing optimization correlates with increasing S1616 phosphorylatio; deletion of MNAT reduces S1619 phosphorylation and defective capping and reduced S1616 phosphorylation and defect in Pol II transcription | PMID 17535807; 21385826; 21639898; 27322654; 28423325; 28768201
- S1619 phosphorylation: SPSYSPTsPSYSPTS | domain RNA_pol_Rpb1_R | function: protein degradation; molecular association, regulation; ubiquitination; intracellular localization; enzymatic activity, inhibited; phosphorylation; enzymatic activity, induced | process: transcription, induced; transcription, altered | protein binding: SETD1B (induced); SETD2 (induced); SETD1A (induced); TCEB3 (induced) | note: S1619 phosphorylation of the CTD at the beginning of activation; deletion of MNAT reduces S1619 phosphorylation and defective capping and reduced S1616 phosphorylation and defect in Pol II transcription; low level transcription of bivalent genes | PMID 17535807; 18037880; 19037258; 21385826; 21639898; 28423325; 28768201
- K1859 ubiquitylation: EYTPASPkYSPTSPK | domain RNA_pol_Rpb1_R | function: protein degradation | PMID 17526739
- K1866 ubiquitylation: KYSPTSPkYSPTSPK | domain RNA_pol_Rpb1_R | function: protein degradation | PMID 17526739
- K1873 ubiquitylation: KYSPTSPkYSPTSPT | domain RNA_pol_Rpb1_R | function: protein degradation | PMID 17526739
- K1887 ubiquitylation: TYSPTTPkYSPTSPT | function: protein degradation | PMID 17526739
- K1908 ubiquitylation: VYTPTSPkYSPTSPT | domain RNA_pol_Rpb1_R | function: protein degradation | PMID 17526739
- K1922 ubiquitylation: TYSPTSPkYSPTSPT | domain RNA_pol_Rpb1_R | function: protein degradation | PMID 17526739

Protein: Polr2a (polymerase (RNA) II (DNA directed) polypeptide A)
Protein type: EC 2.7.7.48; EC 2.7.7.6; Nucleotide Metabolism - purine; Nucleotide Metabolism - pyrimidine; Transcription initiation complex; Transferase
UniProt: P08775
